Reaction: GTP (MNXM1103553) + Mo-molybdopterin (MNXM1104368) = Mo-molybdopterin cytosine dinucleotide (MNXM1103700) + diphosphate (MNXM11)
Not balanced or not checked.
Compounds:
- GTP (MNXM1103553; chebi:37565), C10H12N5O14P3, charge -4, SMILES NC1=NC2=C(N=CN2[C@@H]2O[C@H](COP(=O)([O-])OP(=O)([O-])OP(=O)([O-])[O-])[C@@H](O)[C@H]2O)C(=O)N1
- Mo-molybdopterin (MNXM1104368; chebi:71302), C10H10MoN5O9PS2, charge -4, SMILES NC1=NC2=C(N[C@H]3C4=C(S[Mo-](=O)(=O)([O-])S4)[C@@H](COP(=O)([O-])[O-])O[C@H]3N2)C(=O)N1
- Mo-molybdopterin cytosine dinucleotide (MNXM1103700; chebi:71308), C19H22MoN8O16P2S2, charge -4, SMILES NC1=NC(=O)N([C@@H]2O[C@H](COP(=O)([O-])OP(=O)([O-])OC[C@H]3O[C@H]4NC5=C(N[C@H]4C4=C3S[Mo-](=O)(=O)([O-])S4)C(=O)NC(N)=N5)[C@@H](O)[C@H]2O)C=C1
- diphosphate (MNXM11; chebi:33019), HO7P2, charge -3, SMILES [H]OP(=O)([O-])OP(=O)([O-])[O-]

The same reaction in each source database:
- SABIO-RK: GTP + Mo-Molybdopterin = Diphosphate + Mo-molybdopterin cytosine dinucleotide

Names: molybdenum cofactor cytidylyltransferase; molybdenum cofactor guanylyltransferase
EC numbers: 2.7.7.76 (molybdenum cofactor cytidylyltransferase); 2.7.7.77 (molybdenum cofactor guanylyltransferase)
Source identifiers: SABIO-RK 15316
MetaNetX MNXR194776
